Evidence for reciprocal network interactions between injured hearts and cancer
Evidence for reciprocal network interactions between injured hearts and cancer. Melisa N. Guler, et al. Front Cardiovasc Med. 2022;9:929259. PMC9334681, F5

Three widely used anticancer drug mediated cytotoxicity in cancer and heart. Clinically used targeted therapies/tyrosine kinase (TK) inhibitors mainly focuses on inactivation of heregulin receptor (HER2) or vascular endothelial factor (VEGF) signaling in cancers. HER2 signaling is important in heart and cancer. HER2 activation by its ligand heregulin stimulates proliferation pathway in the tumor cells. The inhibition of HER2 by its antibody, trastuzumab, in cancer cells blocks the cancer proliferation but in heart it blocks an important survival pathway in heart. Binding of VEGF to its receptors in endothelial cells activates angiogenesis. Inhibition of VEGF by its antibody, bevacizumab, can destroy the tumor angiogenesis and bring the tumor to avascular stage, whereas it can be detrimental in the heart due to reduced systemic angiogenesis. Indeed, the immunotherapy targeting cytotoxic T-lymphocyte antigen 4 (CTLA-4). anti-programmed cell death 1 (PD1) or its receptor (PDL-1) relies on cancer destruction through the activation of the host immune system. However, PD-L1 is also expressed in the non-immune cells to maintain self-tolerance. Nivolumab and Ipilimumab activate T cells and promotes T cell clonal expansion to kill tumor cells. However activated T cells also recognize shared antigens and destroy cardiomyocytes as well.
